A human signalling or metabolic network element (an asterisk marks a variant)

Definition:
IpgB1 -> RAC1

Steps:
1. IpgB1 (ipgB1) activates RAC1.

Perturbants:
* K13742 (IpgB1)  ipgB1; protein IpgB1

Genes:
* RAC1; Rac family small GTPase 1 (GeneID 5879)

Name of this network: Shigella IpgB1 to ITGA/B-FAK-RAC signaling pathway
KEGG network element N01069, Homo sapiens
Type: Pathogen

Network maps:
* Shigella (nt06182)

Pathways:
* Shigellosis (hsa05131)

Diseases:
* Shigellosis (H00299)

References:
* Ohya K et al. IpgB1 is a novel Shigella effector protein involved in bacterial invasion of host cells. Its activity to promote membrane ruffling via Rac1 and Cdc42 activation. J Biol Chem 280:24022-34 (2005) doi:10.1074/jbc.M502509200
* Huang Z et al. Structural insights into host GTPase isoform selection by a family of bacterial GEF mimics. Nat Struct Mol Biol 16:853-60 (2009) doi:10.1038/nsmb.1647
